ELAPOR2 (Homo sapiens): relations recorded in Comparative Toxicogenomics Database
Gene-to-gene relations here were derived automatically, often by joining two papers through a shared chemical. They need not mean that one gene acts on the other.

ELAPOR2 has its expression controlled by INS [PMID 28628672]; NOG [PMID 27188386].
ELAPOR2 has its state changed by CXCL8 [PMID 25435355, 28238931]; HSPA1A [PMID 25435355, 31730894].
ELAPOR2 is affected by 3-isobutyl-1-methyl-7H-xanthine [PMID 28628672]; 4,4'-sulfonyldiphenol [PMID 28628672]; aflatoxin B1 [PMID 27153756]; all-trans-retinoic acid [PMID 23724009]; aristolochic acid A [PMID 33212167]; atrazine [PMID 22378314, 31315571]; benzene [PMID 19162166]; benzo[a]pyrene [PMID 25435355]; bisphenol A [PMID 28628672]; bisphenol F [PMID 28628672]; copper(II) sulfate [PMID 19549813]; crocidolite asbestos [PMID 29523930]; cyclosporin A [PMID 25562108]; dexamethasone [PMID 28628672]; dorsomorphin [PMID 27188386]; gallic acid [PMID 34408198]; indometacin [PMID 28628672]; lead(0) [PMID 28903495]; phenylmercury acetate [PMID 26272509, 27188386]; potassium chromate [PMID 22714537]; sulindac [PMID 11906190]; sunitinib [PMID 31533062]; temozolomide [PMID 31758290]; triclosan [PMID 30510588]; valproic acid [PMID 23179753, 25979313, 28001369].